Organism: Bacillus subtilis 168
Source: SubtiWiki

Genes in order:
1. yqhH (BSU_24580): unknown
2. yqhG (BSU_24590): unknown

Sigma factor: sigF

Operon: yqhH to yqhG operon
